MNXR160541: Phosphoethanolamine transferase c C161

Reaction: Heptosyl 1 3 ethanolaminephosphate 2 phospho 4 heptosyl 1 5 kdo2 lipidA (MNXM1093157) + 1,2-Diacyl-sn-glycerol (dihexadec-9-enoyl, n-C16:1) (MNXM3774) = Heptosyl 1 3 biphospho 2 4 heptosyl 1 5 kdo2 lipidA (MNXM1093201) + Phosphatidylethanolamine (dihexadec-9enoyl, n-C16:1) (MNXM739592)
Not balanced or not checked.

The same reaction in each source database:
- BiGG PETNT161_kt (Phosphoethanolamine transferase c C161): 1,2-Diacyl-sn-glycerol (dihexadec-9-enoyl, n-C16:1) + Heptosyl  1 3  ethanolaminephosphate    2  phospho   4  heptosyl  1 5  kdo2 lipidA = Phosphatidylethanolamine (dihexadec-9enoyl, n-C16:1) + Heptosyl  1 3  biphospho    2   4  heptosyl  1 5  kdo2 lipidA
